MNXR97938: Enterobactin hydrolase

Reaction: 2-3-dihydroxybenzoylserine trimer = enterobactin + H2O
Not balanced or not checked.
Compounds:
- 2-3-dihydroxybenzoylserine trimer (MNXM145882; biggM:23dhbzs3)
- enterobactin (MNXM883; chebi:77805), C30H26N3O15, charge -1, SMILES O=C(N[C@H]1COC(=O)[C@@H](NC(=O)C2=CC=CC(O)=C2O)COC(=O)[C@@H](NC(=O)C2=C(O)C(O)=CC=C2)COC1=O)C1=CC=CC(O)=C1[O-]
- H2O (WATER; mnx:WATER), H2O, charge 0, SMILES [H]O[H]

The same reaction in each source database:
- BiGG ENTERH (Enterobactin hydrolase): 2-3-dihydroxybenzoylserine trimer = Enterochelin + H2O H2O
